Curated chemical-gene interactions, Comparative Toxicogenomics Database
Organism: organism not stated

Interactions in context:
- NEIL1 protein affects the cleavage of the compound (PMID 20067321)

Compound: 2,6-diamino-4-hydroxy-5-formamidopyrimidine (MeSH C071023)
